xrcc6 (ZFIN:ZDB-GENE-030131-6420)
GO-CAM causal activity model. Organism: Danio rerio.

Annotated activities:
- xrcc6 acts causally upstream of or within response to ionizing radiation [mutant phenotype: PMID 17630212]